GALR3 (galanin receptor 3)
Signalling relations curated in SPIKE. Organism: Homo sapiens.

Member of: Rhodopsin-gamma (family)